Curated chemical-gene interactions, Comparative Toxicogenomics Database
Organism: Rattus norvegicus

Effects on cell and tissue processes:
- the compound analog inhibits the reaction [alpha-Amino-3-hydroxy-5-methyl-4-isoxazolepropionic Acid results in increased positive regulation of neuron death], in Pars Compacta, Dopaminergic Neurons (PMID 30176255)
- the compound inhibits the reaction [Oxidopamine results in increased positive regulation of neuron death], in Pars Compacta, Dopaminergic Neurons (PMID 34958835)
- the compound analog inhibits the reaction [alpha-Amino-3-hydroxy-5-methyl-4-isoxazolepropionic Acid promotes the reaction [Apomorphine results in increased turning behavior]] (PMID 30176255)

Compound: ZnAF-2 (MeSH C462061)
